Sedoheptulokinase (gene SHPK, UniProt Q9UHJ6, HMDBP07276, locus 17p13); also called Carbohydrate kinase-like protein, SHK

Organism: Homo sapiens
Type: enzyme
EC: 2.7.1.14
Location: Cytoplasm (Potential)
General function: Involved in phosphotransferase activity, alcohol group as acceptor
Specific function: Acts as a modulator of macrophage activation through control of glucose metabolism (By similarity).
Domains: FGGY_N (PF00370)

Reactions
reaction R01844 (experimental data)

Associated metabolites
myo-Inositol 1,3,4,5,6-pentakisphosphate; myo-Inositol hexakisphosphate; Sedoheptulose; Adenosine triphosphate; D-Sedoheptulose 7-phosphate; ADP

Pathways
Inositol phosphate metabolism (map00562)

Gene Ontology
Biological process: cellular response to interleukin-4; cellular response to interleukin-13; pentose-phosphate shunt, non-oxidative branch; regulation of macrophage activation; cellular response to lipopolysaccharide; regulation of inflammatory response
Cellular component: cytoplasm
Function: phosphotransferase activity, alcohol group as acceptor; transferase activity, transferring phosphorus-containing groups; transferase activity; catalytic activity
Molecular function: sedoheptulokinase activity; ATP binding
Process: metabolic process; carbohydrate metabolic process; primary metabolic process

References
PMID 14702039, PMID 15489334, PMID 19413330, PMID 16625196, PMID 17974005, PMID 10673275, PMID 18186520